Reaction: NADP(+) + a [(3S,4R)-4-alkanoyl-5-oxooxolan-3-yl]methyl phosphate = NADPH + a (4-alkanoyl-5-oxo-2,5-dihydrofuran-3-yl)methyl phosphate
Not balanced or not checked.

The same reaction in each source database:
- KEGG: [(3S,4R)-4-Alkanoyl-5-oxooxolan-3-yl]methyl phosphate + NADP+ <=> (4-Alkanoyl-5-oxo-2,5-dihydrofuran-3-yl)methyl phosphate + NADPH + H+
- MetaCyc: a [(3S,4R)-4-alkanoyl-5-oxooxolan-3-yl]methyl phosphate + NADP+ <= a (4-alkanoyl-5-oxo-2H-furan-3-yl)methyl phosphate + NADPH + H+
- Rhea: a [(3S,4R)-4-alkanoyl-5-oxooxolan-3-yl]methyl phosphate + NADP(+) = a (4-alkanoyl-5-oxo-2,5-dihydrofuran-3-yl)methyl phosphate + NADPH + H(+)
- ModelSEED: NADP + CPD-19944 = NADPH + H+ + CPD-19943

Names: [(3S)-4-alkanoyl-5-oxooxolan-3-yl]methyl phosphate:NADP+ oxidoreductase; (4-alkanoyl-5-oxo-2,5-dihydrofuran-3-yl)methyl phosphate reductase
EC numbers: 1.3.1.113 ((4-alkanoyl-5-oxo-2,5-dihydrofuran-3-yl)methyl phosphate reductase)
Source identifiers: KEGG R11927, MetaCyc RXN-18654, Rhea 55148, ModelSEED rxn43947
MetaNetX MNXR170435
